L-methionine biosynthesis III (MetaCyc pathway; reactions matched in BKMS-react)

- methionine synthase (EC 2.1.1.13) [Homo sapiens MTR; Mus musculus Mtr; Escherichia coli K-12 metH]; 5-methyltetrahydropteroyltriglutamate-homocysteine S-methyltransferase (EC 2.1.1.14) [Saccharomyces cerevisiae S288C MET6; Escherichia coli K-12 metE; Arabidopsis thaliana MS1, MS2, MS3; Bacillus subtilis subsp. subtilis str. 168 metE]: 5-methyltetrahydropteroyltri-L-glutamate + L-homocysteine = tetrahydropteroyltri-L-glutamate + L-methionine
   note: natural substrates
   ids: KEGG R04405; MetaCyc HOMOCYSMET-RXN; BRENDA BR40568
- methionine synthase (EC 2.1.1.13) [Homo sapiens MTR; Mus musculus Mtr; Escherichia coli K-12 metH]; 5-methyltetrahydropteroyltriglutamate-homocysteine S-methyltransferase (EC 2.1.1.14) [Saccharomyces cerevisiae S288C MET6; Escherichia coli K-12 metE; Arabidopsis thaliana MS1, MS2, MS3; Bacillus subtilis subsp. subtilis str. 168 metE]: 5-methyltetrahydrofolate + L-homocysteine = tetrahydrofolate + L-methionine
   note: natural substrates
   ids: KEGG R00946; MetaCyc HOMOCYSMETB12-RXN; SABIO-RK 1260; BRENDA BR40552
Gene names in square brackets are Swiss-Prot proteins with that EC number.